SLC29A1
Organism: Homo sapiens
Identifier: Q99808
Protein name: Equilibrative nucleoside transporter 1

Regulation collected from pathway and interaction resources:
- CSNK2A1 (Casein kinase II subunit alpha) activates SLC29A1 [PhosphoSite, SIGNOR; PMID 26406980, 17520485]
- WHR1 (Winged helix repair factor 1) acts on SLC29A1 [HPRD, PhosphoPoint, SPIKE; PMID 14667819, 17145710]
- PRKCD (Protein kinase C delta type) activates SLC29A1 [PhosphoSite, SIGNOR, iPTMnet; PMID 25725289]
- SP1 (Transcription factor Sp1) represses transcription of SLC29A1 [ExTRI, TRRUST, DoRothEA confidence D; PMID 11027664, 18064606, 19193655]
- CEBPA (CCAAT/enhancer-binding protein alpha) represses transcription of SLC29A1 [ExTRI, GEREDB, NTNU.Curated, PAZAR, DoRothEA confidence D; PMID 20032083]
- FOXP3 (Forkhead box protein P3) regulates transcription of SLC29A1 [HTRIdb; PMID 20554955]
- HIF1A (Hypoxia-inducible factor 1-alpha) represses transcription of SLC29A1 [TRRUST, DoRothEA confidence D; PMID 19853583]
- JUN (Transcription factor Jun) represses transcription of SLC29A1 [ExTRI, NTNU.Curated; PMID 21145879]
- Small molecules without a cited paper, each acts on SLC29A1: 126941, 36314, 60750, 6253, 6256, 657237, 667490 [CancerDrugsDB]
- Phosphorylation at Ser254 by CSNK2A1 [PhosphoSite, SIGNOR; PMID 17520485]
- Phosphorylation at Ser281 by PRKCD [PhosphoSite, SIGNOR; PMID 25725289]

Intercellular roles and location: cell surface, cell surface ligand, extracellular, intracellular, plasma membrane, plasma membrane transmembrane, receptor, transmembrane, transporter